Regulation of TNFR1 signaling (part 3 of 4)

Organism: Homo sapiens
Source: Reactome R-HSA-5357905; GO: regulation of tumor necrosis factor-mediated signaling pathway (GO:0010803)

Parent pathway: TNF signaling

Steps, following the curated links (steps without a link are placed after those that make their inputs), 41 in all:

22. OPTN recruits CYLD to the TNFR1 complex
Optineurin (OPTN) is a multifunctional, ubiquitin-binding adaptor protein which exhibits a high homology with IKBKG (NEMO, the regulatory subunit of the IkB kinase complex). OPTN has been implicated in regulating of various signaling pathways including NF-kappa-B activation, TBK1-mediated type I interferon production, programmed cell death, and autophagy (reviewed in Markovinovic A et al. 2017; Slowicka K & van Loo G 2018; Toth RP & Atkin JD 2018). In human and mouse cells, OPTN was identified as a negative regulator of the tumor necrosis factor α (TNF-α)-induced signaling pathway by targeting several downstream components including receptor-interacting serine/threonine protein kinase 1 (RIPK1), caspase 8 (CASP8), and ubiquitin (Ub) carboxyl-terminal hydrolase CYLD (Zhu G et al. 2007; Nagabhushana A et al. 2011; Nakazawa S et al. 2016). Direct association of OPTN with TNFR1 and RIPK1 was detected in TNF-α-stimulated human epithelial carcinoma KB cells and HeLa cells by coimmunoprecipitation suggesting that OPTN is recruited to the TNFR1 complex (Zhu G et al. 2007; Klingseisen L et al. 2012; Nakazawa S et al. 2016). Structural and biochemical studies showed that OPTN functions through its ability to bind ubiquitinated proteins such as RIPK1, and the UBAN domain of OPTN preferentially recognizes linear polyUb chains (Gleason CE et al. 2011; Nakazawa S et al. 2016; Li F et al. 2018). Although the highest affinity is seen for M1-linked polyUb chains, TBK1-mediated phosphorylation of OPTN on S473 has been shown to broaden its specificity to include K63- and K48-linked polyUb chains (Li F et al. 2018). The Ub-binding activity of OPTN is thought to downregulate the TNF-α mediated NF-kappa-B activation (Zhu G et al. 2007; Maruyama H et al. 2010; Nakazawa S et al. 2016) by suppressing a scaffold function of RIPK1 within the TNFR1 signaling complex (Zhu G et al. 2007; Nakazawa S et al. 2016). In addition, OPTN interacts with deubiquitinase CYLD, which acts as a negative regulator of the TNFR1-induced gene expression by hydrolyzing K63-, M1-linked polyUb chains of RIPK1. CoIP assay detected interaction of OPTN with CYLD upon co-expression of tagged proteins in HeLa cells (Nagabhushana A et al. 2011). Defective binding of the glaucoma-associated OPTN H486R variant to CYLD prevented CYLD-mediated inhibition of TNFα-induced NF-kappa-B activity upon co-expression of OPTN and CYLD in HeLa cells. A catalytically inactive CYLD variant co-immunoprecipitated polyUb-RIPK1 along with OPTN in HeLa cells. Further, OPTN knockdown prevented RIPK1 deubiquitination by overexpressed CYLD in TNF-α-induced HeLa cells (Nagabhushana A et al. 2011). The data suggest that OPTN directly interacts with CYLD and RIPK1 to mediate deubiquitination of RIPK1 by CYLD within the TNFR1 signaling complex thus suppressing the NF-kappa-B signaling pathway. However, the OPTN regulatory function on NF-kappa-B signaling observed in vitro has not been confirmed in vivo suggesting that the mechanism of OPTN-mediated regulation is indirect and/or depends on the NF-kappa-B-mediated upregulation of OPTN (Sudhakar C et al. 2009; Gleason CE et al. 2011; Munitic I et al. 2013; Slowicka K et al. 2016; Markovinovic A et al. 2018).
Similar to mutations in the OPTN gene, CYLD mutations have been linked to the development of neurodegenerative diseases (Dobson-Stone C et al. 2020; Gu X et al. 2021; Xiao X et al. 2022). For example, the missense CYLD mutation M719V was identified in a family with autosomal dominant inheritance of frontotemporal dementia and amyotrophic lateral sclerosis (FTD-ALS) (Dobson-Stone C et al. 2020). When overexpressed in HEK293 cells, CYLD M719V has been shown to increase deubiquitinating activity of CYLD, leading to enhanced inhibition of the NF-kappa-B pathway, suggesting that this gain-of-function mechanism of action may contribute to the development of FTD-ALS (Dobson-Stone C et al. 2020).
This Reactome event shows CYLD association with OPTN bound to the TNFR1 signaling complex.
CYLD [cytosol] + OPTN:polyUb-RIPK1:TNFR1 complex [plasma membrane] -> CYLD:OPTN:polyUb-RIPK1:TNFR1 complex [plasma membrane]
Where:
  OPTN:polyUb-RIPK1:TNFR1 complex = complex of TNF:TNFR1:TRADD:TRAF2:BIRC2/3:polyUb-RIPK1:LUBAC, OPTN
  TNF:TNFR1:TRADD:TRAF2:BIRC2/3:polyUb-RIPK1:LUBAC = any of TNF-alpha:TNFR1:TRADD:K63,M1polyUb-RIPK1:BIRC2,3,4:LUBAC, TNF:TNFR1:TRADD:TRAF2:BIRC2/3:K63polyUB-RIP1:LUBAC, TNF-alpha:TNFR1:TRADD:K63,M1polyUb-RIPK1:BIRC2,3,4:LUBAC:SPATA2:CYLD
  TNF-alpha:TNFR1:TRADD:K63,M1polyUb-RIPK1:BIRC2,3,4:LUBAC = complex of TNF-α trimer:TNFR1 trimer, 3 TRAF2, K63,M1polyUb-RIPK1, LUBAC, 3 TRADD, BIRC2,3,4
  TNF-α trimer:TNFR1 trimer = any of TNF-α:TNFR1, soluble TNF-α:TNFR1
  TNF-α:TNFR1 = complex of TNF(1-233) trimer, 3 TNFRSF1A(30-45)
  TNF(1-233) trimer = complex of 3 TNF-a
  soluble TNF-α:TNFR1 = complex of TNF-α trimer, soluble form, 3 TNFRSF1A(30-45)
  TNF-α trimer, soluble form = complex of 3 TNF(77-233)
  K63,M1polyUb-RIPK1: with ubiquitinylated lysine at 377, ubiquitinylated lysine at 627
  LUBAC = complex of RBCK1, RNF31, SHARPIN
  BIRC2,3,4 = any of BIRC2, BIRC3, XIAP
  TNF:TNFR1:TRADD:TRAF2:BIRC2/3:K63polyUB-RIP1:LUBAC = complex of TNF-α:TNFR1:TRADD:K63polyUb-RIPK1:BIRC2,3,4, LUBAC
  TNF-α:TNFR1:TRADD:K63polyUb-RIPK1:BIRC2,3,4 = complex of TNF-α trimer:TNFR1 trimer, 3 TRAF2, K63polyUb-RIPK1, 3 TRADD, BIRC2,3,4
  K63polyUb-RIPK1: with ubiquitinylated lysine at 377
  TNF-alpha:TNFR1:TRADD:K63,M1polyUb-RIPK1:BIRC2,3,4:LUBAC:SPATA2:CYLD = complex of TNF-α trimer:TNFR1 trimer, 3 TRAF2, CYLD:SPATA2:LUBAC, K63,M1polyUb-RIPK1, 3 TRADD, BIRC2,3,4
  CYLD:SPATA2:LUBAC = complex of 2 CYLD, 2 SPATA2, 2 LUBAC
  CYLD:OPTN:polyUb-RIPK1:TNFR1 complex = complex of CYLD, OPTN:polyUb-RIPK1:TNFR1 complex
Evidence (PubMed): 22017428, 27552911, 12887920, 21408173, 21862579, 27493188, 28456633, 36000313, 30467385, 32185393, 23721573, 29394115, 34868212, 19340308, 24244017, 17702576, 22675546, 29875767, 20428114, 29692786, 26677802

23. RIPK1 binds CHIP
The binding of TNF-α to TNF receptor 1 (TNFR1) results in the sequential formation of several signaling complexes (Walczak H 2011). The rapidly forming complex-I (TNFR1 signaling complex) is assembled at the receptor’s cytoplasmic tail and consists of TNFR1, TRADD (TNFR1-associated death domain), TRAF2 (TNF receptor associated factor-2), RIPK1 (receptor-interacting serine/threonine protein kinase 1), and E3 ubiquitin (Ub) ligases BIRC2, BIRC3 (cIAP1/2, cellular inhibitor of apoptosis) and LUBAC (linear ubiquitin chain assembly complex) (Micheau O and Tschopp J 2003; Yuan J et al. 2019). Within this complex, RIPK1 and other proteins are rapidly conjugated with Ub chains by various E3 ligases (Micheau O and Tschopp J 2003; Yuan J et al. 2019). The ubiquitination status of RIPK1 determines cell fate downstream of the TNFR1 signaling complex (Yuan J et al. 2019). The conjugation of K63-linked Ub chains by BIRC2/3 or Met1-linked Ub chains by LUBAC, have been shown to promote RIPK1-dependent pro-survival NF-kappa-B signaling while inhibiting RIPK1 kinase-mediated apoptosis and necroptosis. In addition, RIPK1 also interacts with FADD/Caspase-8 or RIPK3/MLKL to form complex IIa or IIb, which activate apoptosis or necroptosis respectively (Yuan J et al. 2019). In these cell death-inducing complexes, RIPK1 function is also regulated by ubiquitination (Amin P et al. 2018; de Almagro MC et al. 2015). The protein stability of RIPK1 is negatively regulated by the carboxyl-terminus of HSC70-interacting protein (CHIP, also known as STIP1 homology and U-Box containing protein 1, STUB1) (Seo J et al. 2016). STUB1 (CHIP), as an E3 ligase, mediates K48-linked ubiquitination of RIPK1 at K571, K604, and K627 and targets it to lysosomal degradation (Seo J et al. 2016). Co-immunoprecipitation analysis using overexpressed proteins revealed interactions between STUB1 (CHIP) and RIPK1 in human embryonic kidney 293T (HEK293T) cells (Seo J et al. 2016). Interaction of endogenous STUB1 and RIPK1 proteins was detected in mouse fibroblast L929 cells. Direct interaction between recombinant proteins was confirmed by GST-pull-down assay (Seo J et al. 2016). Domain mapping revealed that the RHIM domain of RIPK1 interacts with the U-Box domain of STUB1 (Seo J et al. 2016). Similarly, STUB1 interacts with and ubiquitinates RIPK3 inducing lysosome-dependent destabilization of RIPK3 (Seo J et al. 2016). These data suggest that the E3 ligase activity of STUB1 negatively regulates TNF-α–induced cell death by conjugating K48-linked ubiquitin chains to RIPK1 and RIPK3, thereby promoting their degradation.
This Reactome event describes STUB1 (CHIP) binding to RIPK1.
STUB1:STUB1 + RIPK1 + Ub:UBE2D3 -> RIPK1:STUB1:Ub:UBE2D3
Takes place in: cytosol
Where:
  STUB1:STUB1 = complex of 2 STUB1
  Ub:UBE2D3 = complex of Ub-C85-UBE2D3, ubiquitin
  Ub-C85-UBE2D3: with S-(glycyl)-L-cysteine (Cys-Gly) at 85
  ubiquitin = any of RPS27A(1-76), UBA52(1-76), UBB(1-76), UBB(77-152), UBB(153-228), UBC(1-76), UBC(77-152), UBC(153-228), UBC(229-304), UBC(305-380), UBC(381-456), UBC(457-532), UBC(533-608), UBC(609-684)
  RIPK1:STUB1:Ub:UBE2D3 = complex of STUB1:STUB1, RIPK1, Ub:UBE2D3
Evidence (PubMed): 26900751, 22017428, 12887920, 26111062, 29891719, 30467385
Leads to: step 24

24. STUB1 ubiquitinates RIPK1 at K571, K604, K627
Carboxyl-terminus of HSC70-interacting protein (CHIP, also known as STIP1 homology and U-Box containing protein 1, STUB1) is a cochaperone E3 ligase. STUB1 (CHIP) contains three tandem repeats of tetratricopeptide (TPR) motifs and a C-terminal U-box domain separated by a charged coiled-coil region (Paul I & Ghosh MK 2014). STUB1 functions as a negative co-chaperone for the HSP90/HSP70 chaperone to regulate protein quality control by targeting unfolded or misfolded proteins for proteasomal degradation. Structural studies suggest that STUB1 functions as a homodimer (Zhang M et al. 2005). In addition, STUB1 (CHIP) also targets many mature proteins for ubiquitination and degradation or degradation-independent regulation (Paul I & Ghosh MK 2014). STUB1 has been shown to affect apoptotic cell death by negatively regulating a variety of tumor suppressive factors (Ahmed SF et al. 2012; Esser C et al. 2005). STUB1 (CHIP) has been also implicated in down-regulation of necroptosis via targeting receptor-interacting serine/threonine protein kinase 1 (RIPK1) and RIPK3 (Seo J et al. 2016). STUB1 deficiency in mouse embryonic fibroblasts (MEF), mouse fibroblasts (L929) and human colorectal adenocarcinoma (HT-29) cells exhibited higher levels of RIPK1 and RIPK3 expression, resulting in increased sensitivity to necroptosis induced by TNFα (Seo J et al. 2016). Supporting these findings, in vivo studies demonstrated that the inflammatory and lethal phenotypes of Chip−/− mice were rescued by crossing with Ripk3 knockout mice (Seo J et al. 2016). Coimmunoprecipitation analysis revealed interactions between STUB1 and RIPK1 or RIPK3 (Seo J et al. 2016). K571, K604, and K627 as ubiquitination lysine sites of RIPK1 were detected by mass spectrometry (Mollah S et al. 2007; Kim W et al. 2011). Mutagenesis analyses of RIPK1 demonstrated that STUB1 (CHIP)-mediated K48-ubiquitination on K571, K604, and K627 of RIPK1 is essential for the lysosome co-localization and degradation of RIPK1 upon co-expression of tagged proteins in human non–small-cell lung cancer H1299 cells (Seo J et al. 2016). Similarly, STUB1 ubiquitinated RIPK3 inducing lysosome-dependent destabilization of RIPK3 (Seo J et al. 2016). Further, RIPK1 I539D and RIPK3 V460P, that do not form a hetero-oligomeric amyloid signaling RIPK1:RIPK3 complex, also showed lysosomal localization upon ectopic expression of STUB1 in H1299 cells suggesting that STUB1 targets nascent forms of RIPK3 and RIPK1. The data suggest that STUB1 negatively regulates RIPK1 & RIPK3-mediated necroptosis via K48-linked ubiquitinitaion and lysosome-dependent destabilization of RIPK1 and RIPK3.
RIPK1 functions as a key regulator of the TNF receptor 1 (TNFR1) signaling, which is activated upon binding of TNF-α to TNF receptor 1 (TNFR1). Activation of TNFR1 results in the sequential formation of several signaling complexes (Micheau O and Tschopp J 2003; Walczak H 2011). The rapidly forming complex-I (the TNFR1 signaling complex) is assembled at the receptor’s cytoplasmic tail and consists of TNFR1, TRADD (TNFR1-associated death domain), TRAF2 (TNF receptor associated factor-2), RIPK1, and E3 ubiquitin (Ub) ligases BIRC2, BIRC3 (cIAP1/2, cellular inhibitor of apoptosis) and LUBAC (linear ubiquitin chain assembly complex) (Micheau O and Tschopp J 2003; Yuan J et al. 2019). Within this complex, RIPK1 and other proteins are rapidly conjugated with Ub chains by various E3 ligases (Micheau O and Tschopp J 2003; Walczak H 2011; Yuan J et al. 2019; Roberts JZ et al. 2022). The ubiquitination/deubiquitination status of RIPK1 determines cell fate downstream of the TNFR1 signaling complex (Yuan J et al. 2019; Roberts JZ et al. 2022). The conjugation of K63-linked Ub chains by BIRC2/3 or Met1-linked Ub chains by LUBAC, have been shown to promote RIPK1-dependent pro-survival NF-kappa-B signaling while inhibiting RIPK1 kinase-mediated apoptosis and necroptosis. E3 ubiquitin ligase activity of MIB2 also protects cells from the RIPK1-mediated cell death (Feltham R et al. 2018). Deubiquitination of RIPK1 abolishes its ability to activate NF-kappa-B upon TNF-α stimulation and leads to the formation of the cytosolic complex IIa, TRADD:TRAF2:RIPK1:FADD:caspase-8, which activates apoptosis. In addition, RIPK1 also interacts with RIPK3 and MLKL to form complex IIb, which activates necroptosis (Micheau O and Tschopp J 2003; Yuan J et al. 2019). In these cell death-inducing complexes, RIPK1 activity is also regulated by ubiquitination (Amin P et al. 2018; de Almagro M et al. 2015). Finally, E3 ligase activity of STUB1 targets RIPK1 and RIPK3 for lysosome-dependent degradation suppressing necroptosis (Seo J et al. 2016).
This Reactome event describes STUB1-mediated K48-linked ubiquitination of RIPK1 at K571, K604, and K627 downstream of TNFR1.
RIPK1:STUB1:Ub:UBE2D3 -> Ub-C85-UBE2D3 + STUB1:STUB1 + K48polyUb-K571,K604,K627-RIPK1
Takes place in: cytosol
Catalyst: RIPK1:STUB1:Ub:UBE2D3, ubiquitin-protein transferase activity (active unit: STUB1:STUB1) (EC 6.3.2.19)
Where:
  K48polyUb-K571,K604,K627-RIPK1: with ubiquitinylated lysine at 571, ubiquitinylated lysine at 604, ubiquitinylated lysine at 627
Evidence (PubMed): 26900751, 22017428, 12887920, 26111062, 22427670, 16307917, 34912054, 15911628, 29642005, 29891719, 30467385

25. CYLD is phosphorylated by IKK
CYLD is a deubiquitinating enzyme (DUB) that removes K63-linked ubiquitin chains from a large number of key signaling molecules, including tumor necrosis factor (TNF) receptor-associated factor 2 (TRAF2) and RIPK1. CYLD knockdown in human embryonic kidney 293 cells and human cervical carcinoma HeLa cells resulted in constitutive ubiquitination of TRAF2 (Reiley W et al. 2005) At the same time stimuli-induced TRAF2 ubiquitination was associated with site-specific phosphorylation of CYLD, a molecular event that was shown to inhibit CYLD-mediated deubquitination of TRAF2 (Reiley W et al. 2005; Hutti JE et al. 2009). Phosphorylation of CYLD was detected in TNF-alpha-stimulated HEK293T and HeLa cells, in LPS-treated BJAB cells, a human B‑cell line, and in human Jurkat T cells after stimulation with mitogens (Reiley W et al. 2005). Phoshorylation of CYLD was found to depend on IKKgamma (IKBKG), since it was blocked in IKBKG-deficient Jurkat T cells (Reiley W et al. 2005). Transfection and in vitro kinase assays reveal that both IKKalpha (CHUK) and IKKbeta (IKBKB) are able to phosphorylate CYLD (Reiley W et al. 2005). The noncanonical IKK family member IKKepsilon (IKBKE) was also reported to phosphorylate CYLD at serine 418 inhibiting CYLD deubiquitinase activity. The phosphorylation of CYLD by IKKepsilon is thought to contribute to IKKepsilon-driven cell transformation (Hutti JE et al. 2009).
CYLD + ATP -> ADP + p-S418-CYLD
Takes place in: cytosol
Catalyst: Activated IKK Complex, protein serine/threonine kinase activity (active unit: p-S177,S181-IKBKB) (EC 2.7.11.-)
Where:
  p-S418-CYLD: with O-phospho-L-serine at 418
  Activated IKK Complex = complex of p-S177,S181-IKBKB, IKBKG, p-S176,S180-CHUK
  p-S177,S181-IKBKB: with O-phospho-L-serine at 177, O-phospho-L-serine at 181
  p-S176,S180-CHUK: with O-phospho-L-serine at 176, O-phospho-L-serine at 180
Evidence (PubMed): 19481526, 15870263

26. K63polyUb-RIPK1 is deubiquitinated
K63-deubiquitination of RIP1 abolishes its ability to activate NF-kappa-B upon TNF-alpha stimulation and leads to the formation of the cytosolic caspase-8 containing complex II and subsequent apoptosis.
TNF-α:TNFR1:TRADD:K63polyUb-RIPK1:BIRC2,3,4 [plasma membrane] -> TNF-α:TNFR1:TRADD:RIP1:TRAF2:BIRC2/3 [plasma membrane] + ubiquitin [cytosol]
Catalyst: RIPK1 deubiquitinases [cytosol], K63-linked deubiquitinase activity
Positive regulators: CLIP3 [cytosol]
Inhibitors (-): p-S418-CYLD [cytosol]
Where:
  TNF-α:TNFR1:TRADD:RIP1:TRAF2:BIRC2/3 = complex of TNF-α:TNFR1:TRADD:RIPK1:TRAF2, BIRC2,3,4
  TNF-α:TNFR1:TRADD:RIPK1:TRAF2 = complex of TNF-α trimer:TNFR1 trimer, 3 TRAF2, RIPK1, 3 TRADD
  RIPK1 deubiquitinases = any of CYLD, TNFAIP3, USP4, USP21, USP2, OTUD7B, OTUD1
Evidence (PubMed): 22848449, 24098568, 23313255, 35941131, 18178551, 34876703, 22179575, 22435550, 19910467
Follows, from another pathway: BIRC(cIAP1/2) ubiquitinates RIPK1 (in TNFR1-induced NF-kappa-B signaling pathway)

27. Viral serpin blocks caspase-8 activity
SPI-2/CrmA (cytokine response modifier A) is a poxvirus gene product with homology to members of the serpin (serine protease inhibitor) superfamily. Cowpox virus-derived and vaccinia virus-derived CrmA cDNAs transfected into cells inhibit apoptosis induced by Fas-ligation and activation of TNFR1 (Tewari M and Dixit VM 1995; Miura M et al, 1995; Kettle S et al. 1997). Cowpox virus-derived CrmA was shown to selectively inhibit caspases in Fas-mediated apoptosis, showing the highest affinity for interleukin-1 beta-converting enzyme (ICE) and a similarly high affinity for caspase-8, Ki = 0.95 nM (Zhou Q et al. 1997).
viral serpins + active caspase-8 -> active caspase-8:viral CRMA/SPI-2
Takes place in: cytosol
Where:
  viral serpins = any of B13R (OPG199), CRMA (OPG199)
  active caspase-8 = complex of 2 Caspase-8 dimer
  Caspase-8 dimer = complex of CASP8(385-479), CASP8(217-374)
  active caspase-8:viral CRMA/SPI-2 = complex of viral serpins, active caspase-8
Evidence (PubMed): 7667287, 9065443, 9049422, 7531702
Follows, from another pathway: Caspase-8 processing in the DISC (in Ligand-dependent caspase activation)

28. MK2 phosphorylates RIPK1 at S320
Binding of TNFα to TNF receptor 1 (TNFR1) induces the sequential formation of several signaling complexes, namely complex I and complex IIa/b (Micheau O and Tschopp J 2003; Walczak H 2011; Yuan J et al. 2019). These complexes support either cell survival (complex I) or cell death (complex II). The dynamic assembly of these complexes is tightly regulated by proteolysis, ubiquitination and phosphorylation of receptor-interacting serine/threonine protein kinase 1 (RIPK1) and other components of the TNFα signaling pathway (reviewed in Yuan J et al. 2019; Varfolomeev E & Vucic D 2022). RIPK1 functions as a key regulator of both cell survival and cell death (reviewed in Ju E et al. 2022). Deubiquitination of RIPK1 leads to the activation of RIPK1 kinase activity, which promotes autophosphorylation of RIPK1 and RIPK1 kinase-dependent cell death (reviewed in Ju E et al. 2022). The kinase activity of RIPK1 is regulated by phosphorylation (Lafont E et al. 2018; Dondelinger Y et al. 2019; reviewed in Delanghe T et al. 2020; Ju E et al. 2022). The components of I-kappa-B kinase complex, namely inhibitor of nuclear factor kappa B subunit α (IKKα or CHUK) and subunit β (IKKβ or IKBKB), can directly phosphorylate RIPK1 within the membrane-bound TNFR1 signaling complex (complex I) (Dondelinger Y et al. 2019; Delanghe T et al. 2020). In addition, TANK binding kinase 1 (TBK1) and IKKε (IKBKE) are recruited to complex I to phosphorylate RIPK1 independently from IKKα/IKKβ. These phosphorylation events suppress activation of RIPK1 within complex I, preventing subsequent formation of the death-inducing complex II (Lafont E et al. 2018; reviewed in Delanghe T et al. 2020). In the cytosol, RIPK1 is phosphorylated by MAPK-activated protein kinase 2 (MAPKAPK2 or MK2) (Jaco I et al. 2017; Dondelinger Y et al. 2017; Menon MB et al. 2017). MAPKAPK2 (MK2) deficiency sensitized human and mouse cells to TNF-induced RIPK1-dependent cell death (Jaco I et al. 2017; Dondelinger Y et al. 2017; Menon MB et al. 2017; Chen IT et al. 2021). In the mouse model of TNFα-induced systemic inflammation, MAPKAPK2 (MK2)-deficient mice exhibited significantly increased inflammatory response, cellular damage and mortality compared to wild type controls following treatment with TNFα (Vandendriessche B et al. 2014; Dondelinger Y et al. 2017). Mass spectrometry (MS)-based phosphoproteomics using mouse LPS-treated bone marrow-derived macrophage (BMDM) and stress-stimulated embryonic fibroblasts (MEF) identified RIPK1 as a direct substrate of MAPKAPK2 (Menon MB et al. 2017). Immunoblotting and mutagenesis analysis further confirmed MAPKAPK2 (MK2)-dependent phosphorylation of RIPK1 in TNF-stimulated mouse and human cells (Jaco I et al. 2017; Dondelinger Y et al. 2017; Menon MB et al. 2017). MAPKAPK2-mediated phosphorylation of RIPK1 inhibited the ability of RIPK1 to bind to FADD in mouse cells (Jaco I et al. 2017; Dondelinger Y et al. 2017; Menon MB et al. 2017). MAPKAPK2 was shown to phosphorylate mouse RIPK1 at serine 321 (S321) and S336 (equivalent to S320 and S335 in human RIPK1) (Jaco I et al. 2017; Dondelinger Y et al. 2017; Menon MB et al. 2017). Other protein kinases such as transforming growth factor β-activated kinase 1 (TAK1) or IKKα/IKKβ may also regulate phosphorylation of RIPK1 at these phospho-acceptor sites (Krishnan RK et al. 2015; Mohideen F et al. 2017; Geng J et al. 2017). Functional analysis revealed that phosphorylation of human RIPK1 at S320 negatively regulates RIPK1 autophosphorylation at S166, which is essential for the RIPK1 kinase activity and subsequent induction of cell death signaling (Mohideen F et al. 2017; Du J et al. 2021). While phosphorylation of RIPK1 at S320 had no effect on TNFα-induced NF-κappa-B signaling, it limited RIPK1 kinase activation and association with FADD and CASP8 in human cells (Mohideen F et al. 2017). Similar results were obtained for S321/S336 of mouse RIPK1 (Geng J et al. 2017; Dondelinger Y et al. 2017; Menon MB et al. 2017; Jaco I et al. 2017). These data suggest that MAPKAPK2-mediated phosphorylation of RIPK1 at S320 limits TNFα-induced RIPK1-dependent cell death. Besides TNFR1, MAPKAPK2 regulates RIPK1 activity downstream of Toll-like receptor 4 (TLR4) upon LPS stimulation (Jaco I et al. 2017; Menon MB et al 2017). Moreover, MAPKAPK2 controls inflammation by regulating expression of inflammatory cytokines such as TNFα, IL-1β and IL-6 (reviewed in Morgan D et al. 2022).
Upon TNFa stimulation, MAPKAPK2 (MK2) is activated by p38 MAPK downstream of TAK1, which is recruited to and activated in the TNFR1 signaling complex (Jaco I et al. 2017). Activated TAK1 mediates TNF-induced NF-kappa-B and MAPK signaling pathways. Pathogenic bacteria developed strategies to suppress host immune responses by blocking activation of NF-kappa-B and MAPK signaling pathways (Philip NH et al. 2014; He C et al. 2017; Orning P et al. 2018; Malireddi RKS et al. 2020). For example, the cytotoxicity of pathogenic Yersinia species is caused by Yersinia outer protein YopJ secreted in Y. pestis and Y. pseudotuberculosis and YopP secreted by Y. enterocolitica. The acetyltransferase activity of YopJ/P catalyses O-acetylation of specific serine and/or threonine residues in the activation loop of protein kinases. YopJ/P-mediated acetylation of TAK1 suppresses the catalytic activity of TAK1 and thus preventing production of pro-inflammatory cytokines in human and mouse cells (Thiefes A et al. 2006; Paquette N et al. 2012). Further, YopP was shown to suppress TAK1/p38 MAPK/MK2 signaling while inducing activation of RIPK1 in Y. enterocolitica-infected mouse J774A.1 macrophages (Menon MB et al. 2017). These data suggest that Yersinia-mediated inactivation of TAK1 leads to induction of RIPK1-dependent cell death, which contributes to host defense against pathogens (Weng D et al. 2014; Philip NH et al. 2014; Menon MB et al. 2017; Peterson LW et al. 2017; Orning P et al. 2018).
This Reactome event shows MAPKAPK2 (MK2)-mediated phosphorylation of cytosolic RIPK1 at S320 in response to TNFα stimulation.
TRAF2:TRADD:RIPK1 + ATP -> ADP + TRAF2:TRADD:p-S320-RIPK1
Takes place in: cytosol
Catalyst: p-MAPKAPK2, protein serine/threonine kinase activity (EC 2.7.11.-)
Where:
  TRAF2:TRADD:RIPK1 = complex of 3 TRAF2, RIPK1, 3 TRADD
  TRAF2:TRADD:p-S320-RIPK1 = complex of p-S320-RIPK1, 3 TRAF2, 3 TRADD
  p-S320-RIPK1: with O-phospho-L-serine at 320
  p-MAPKAPK2: with O-phospho-L-threonine at 222, O-phospho-L-serine at 272, O-phospho-L-threonine at 334
Evidence (PubMed): 24799678, 22017428, 35522161, 36171264, 12887920, 30420664, 31959328, 33310881, 28855241, 28920954, 16845370, 30467385, 34862394, 24799700, 28539327, 25849741, 28842570, 30361383, 28920952, 28506461, 22802624, 34559922, 28652310
Follows, from another pathway: TRADD:TRAF2:RIP1 dissociates from TNF-α:TNFR1 (in TNFR1-induced proapoptotic signaling)

29. SPPL2a/b cleaves TNF(1-76)
The peptide fragment that remains after soluble TNFalpha is released by sheddases like ADAM17 is futher processed by intramembrane proteolysis, releasing an intracellular domain (ICD) into the cytoplasm and C-terminal fragments into the extracellular region (Fluhrer et al. 2006). SPP/SPPL proteins are intramembrane-cleaving aspartyl proteases. SPPL2a has been located in lysosomes/late endosomes of murine embryonic fibroblasts (Behnke et al. 2011) but when overexpressed in HeLa cells is found in significant amounts at the cell surface (Behnke et al. 2011). Overexpressed SPPL2b was detected primarily at the cell surface (Friedmann et al. 2006, Behnke et al. 2011). Overexpression or RNAi-mediated knockdown of either SPPL2a or SPPL2b in cell culture models demonstrates that both proteases are able to cleave TNFalpha (Fluhrer et al. 2006, Friedmann et al. 2006). SPPL2a/b-mediated intramembrane proteolysis of TNFalpha in bone marrow-derived dendritic cells was seen to up-regulate transcription and secretion of IL-12 (Friedmann et al. 2006). Whether TNFalpha ICD fragments can translocate to the nucleus and directly activates transcription of IL-12 gene is unknown. SPLL2a and b have a number of other substrates that suggest physiological roles within the hematopoietic system and for the regulation of inflammatory responses (Voss et al. 2013).
TNF(1-76) trimer [plasma membrane] -> 3 TNF(52-76) [extracellular region] + 3 TNF(1-34) [plasma membrane]
Catalyst: SPPL2A,SPPL2B [plasma membrane], aspartic endopeptidase activity, intramembrane cleaving (EC 3.4.23)
Where:
  TNF(1-76) trimer = complex of 3 TNF(1-76)
  SPPL2A,SPPL2B = any of SPPL2A, SPPL2B
Evidence (PubMed): 16829951, 24099004, 16829952, 21896273

30. RIPK1 is cleaved by CASP8
Receptor-interacting serine/threonine-protein kinase 1 (RIPK1) can be a part of cell death and survival signaling complexes. Whether RIPK1 functions in apoptosis, necroptosis or NFκB signaling is dependent on autocrine/paracrine signals, on the cellular context and tightly regulated by posttranslational modifications of RIP1 itself. The pro-survival function of RIPK1 is achieved by polyubiquitination which is required for recruitment of signaling molecules/complexes such as the IKK complex and the TAB2:TAK1 complex to mediate activation of NFκB signaling (Ea CK et al. 2006). CYLD-mediated deubiquitination of RIPK1 switches its pro-survival function to caspase-mediated pro-apoptotic signaling (Fujikura D et al. 2012; Moquin DM et al. 2013). Caspase-8 (CASP8) in human and rodent cells facilitates the cleavage of kinases RIPK1 and RIPK3 and prevents RIPK1/RIPK3-dependent necroptosis (Lin Y et al. 1999; Hopkins-Donaldson S et al. 2000; Newton K et al. 2019; Zhang X et al. 2019; Lalaoui N et al. 2020). CASP8-mediated cleavage of human RIPK1 after D324 (D325 in mice) separates the amino-terminal kinase domain from the carboxy-terminal part of the molecule preventing RIPK1 kinase activation through dimerization via the carboxy-terminal death domain and leads to the dissociation of the complex TRADD:TRAF2:RIP1:FADD:CASP8 (Lin Y et al. 1999; Meng H et al. 2018). The lack of CASP8 proteolytic activity in the presence of viral (e.g. CrmA and vICA) or pharmacological caspase inhibitors results in necroptosis induction via RIPK1 and RIPK3 (Tewari M & Dixit VM 1995; Fliss PM & Brune W 2012; Hopkins-Donaldson S et al. 2000). Cellular FLICE-like inhibitory protein (cFLIP), which is an NF-κB target gene, form heterodimer with procaspase-8 and inhibits activation of CASP8 within the the TRADD:TRAF2:RIP1:FADD:CASP8:FLIP complex (Yu JW et al. 2009; Pop C et al. 2011). The presence of cFLIP (long form) limits CASP8 to cleave CASP3/7 but allow cleavage of RIPK1 to cause the dissociation of the TRADD:TRAF2:RIP1:FADD:CASP8, thereby inhibiting both apoptosis and necroptosis (Boatright KM et al. 2004; Yu JW et al. 2009; Pop C et al. 2011; Feoktistova M et al. 2011). Mice that lack CASP8 or knock-in mice that express catalytically inactive CASP8 (C362A) die in a RIPK3- and MLKL-dependent manner during embryogenesis (Kaiser WJ et al. 2011; Newton K et al. 2019). Studies using mice that express RIPK1(D325A), in which the CASP8 cleavage site Asp325 had been mutated, further confirmed that cleavage of RIPK1 by CASP8 is a mechanism for dismantling death-inducing complexes for limiting aberrant cell death in response to stimuli (Newton K et al. 2019; Lalaoui N et al. 2020). Disrupted cleavage of RIPK1 variants with mutations at D324 by CASP8 in humans leads to an autoinflammatory response by promoting the activation of RIPK1 (Tao P et al. 2020; Lalaoui N et al. 2020).
TRADD:TRAF2:RIPK1:FADD -> TRAF2:TRADD:RIPK1(325-671):FADD + RIPK1(1-324)
Takes place in: cytosol
Catalyst: active caspase-8, cysteine-type endopeptidase activity (active unit: Caspase-8 dimer) (EC 3.4.22.-)
Where:
  TRADD:TRAF2:RIPK1:FADD = complex of TRAF2:TRADD:RIPK1, 2 FADD
  TRAF2:TRADD:RIPK1(325-671):FADD = complex of 3 TRAF2, RIPK1(325-671), 3 TRADD, 2 FADD
Evidence (PubMed): 31511692, 24098568, 29440439, 30867408, 22297296, 16603398, 23202447, 7531702, 10521396, 21368762, 21235526, 31827280, 19416807, 10969767, 31827281
Follows, from another pathway: Caspase-8 processing in the DISC (in Ligand-dependent caspase activation); TRADD:TRAF2:RIP1 binds FADD (in TNFR1-induced proapoptotic signaling)

31. OPTN binds CASP8
Optineurin (OPTN) is a multifunctional, ubiquitin-binding adaptor protein which exhibits a high homology with IKBKG (NEMO, the regulatory subunit of the IkB kinase complex). OPTN has been implicated in regulating of various signaling pathways including NF-kappa-B activation, TBK1-mediated type I interferon production, programmed cell death and autophagy (reviewed in Markovinovic A et al. 2017; Slowicka K & van Loo G 2018; Toth RP & Atkin JD 2018). OPTN was identified as a negative regulator of tumor necrosis factor α (TNF-α)-induced signaling pathway by targeting several downstream components including receptor-interacting serine/threonine protein kinase 1 (RIPK1), caspase-8 (CASP8) and ubiquitin (Ub) carboxyl-terminal hydrolase CYLD (Zhu G et al. 2007; Nagabhushana A et al. 2011; Nakazawa S et al. 2016). TNF-α binding to TNF receptor 1 (TNFR1) results in the sequential formation of several signaling complexes to trigger inflammation, cell survival or cell death (Walczak H 2011; Ofengeim D & Yuan J 2013). The rapidly forming complex-I (TNFR1 signaling complex) is assembled at the receptor’s cytoplasmic tail. The components of this complex, including RIPK1, are rapidly conjugated with Ub chains by various E3 ligases (Micheau O and Tschopp J 2003; Yuan J et al. 2019). RIPK1 acts as rheostat in determining life or death decisions; K63-linked and M1-linked (linear) ubiquitination of RIPK1 stimulates inflammation and survival, whereas deubiquitination of RIPK1 promotes the formation of the cytosolic complex IIa, TRADD:TRAF2:RIPK1:FADD:caspase-8 (CASP8), which activates apoptosis (O’Donnell MA et al. 2007; Justus SJ and Ting AT 2015). Within the complex IIa, multiple procaspase-8 molecules interact via their tandem death-effector domains (DED), thereby facilitating both proximity-induced dimerization and proteolytic cleavage of procaspase-8, which are required for initiation of apoptotic cell death (Oberst A et al. 2010). When apoptosis is blocked, which occurs naturally in some cells or under certain pathophysiological conditions (e.g., expression of CASP8 inhibitory proteins such as CrmA and vICA after infection with cowpox virus or CMV and/or protein synthesis blockade that prevents NF-kappa-B-mediated expression of CASP8 and FADD-like apoptosis regulator (CFLAR, also known as c-FLIP)), deubiquitinated RIPK1 interacts with RIPK3 and MLKL to form the cytosolic complex IIb, which activates necroptosis (Ofengeim D et al. 2015; Yuan J et al. 2019). OPTN-knockout or OPTN-silenced HeLa cells exhibited enhanced cell death and cleavages of CASP8, CASP3, PARP, RIPK1 and CYLD in response to TNF-α + cycloheximide (CHX) (Nakazawa S et al. 2016). Co-immunoprecipitation (Co-IP) assays have revealed interactions between the endogenous procaspase-8 and OPTN in TNF-α +(CHX) -stimulated HeLa cells. Furthermore, co-IP has shown accelerated association of CASP8 with RIPK1 and FADD in OPTN-knockout HeLa cells upon stimulation with TNF-α +(CHX) treatment. When overexpressed in human embryonic kidney 293T (HEK293T) cells, OPTN associates with CASP8 at the DED, which is an essential domain for self-association and recruitment of other DED-containing proteins, such as FADD and CFLAR. These data suggest that OPTN downregulates apoptosis by binding to CASP8 (Nakazawa S et al. 2016).
OPTN + CASP8(1-479) -> OPTN:CASP8
Takes place in: cytosol
Where:
  OPTN:CASP8 = complex of OPTN, CASP8(1-479)
Evidence (PubMed): 22017428, 27552911, 12887920, 21408173, 28456633, 30467385, 24129419, 19340308, 20308068, 24244017, 17306544, 17702576, 25801023, 29875767, 26085213, 26677802

32. CHUK, IKBKB phosphorylate RIPK1 at S25
Binding of TNFα to TNF receptor 1 (TNFR1) induces the sequential formation of several signaling complexes, namely complex I and complex IIa/b (Walczak H 2011; Yuan J et al. 2019). These complexes support either cell survival (complex I) or cell death (complex II). The dynamic assembly of these complexes is tightly regulated by proteolysis, ubiquitination and phosphorylation of receptor-interacting serine/threonine protein kinase 1 (RIPK1) and other components of the TNFα signaling pathway (reviewed in Yuan J et al. 2019; Varfolomeev E & Vucic D 2022). RIPK1 functions as a key regulator of both cell survival and cell death (reviewed in Ju E et al. 2022). Enzymatically inactive polyubiquitin-bound RIPK1 serves as a scaffold in the TNFR1 signaling complex (complex I) to recruit TAK1 kinase complex and I-kappa-B kinase (IKK) complex contributing to activation of mitogen-activated protein kinase (MAPK) and NF-kappa-B signaling pathways, which regulate expression of pro-survival and inflammatory genes. Deubiquitination of RIPK1 leads to the activation of RIPK1 kinase activity, which promotes autophosphorylation of RIPK1 and RIPK1 kinase-dependent cell death (reviewed in Ju E et al. 2022). The kinase activity of RIPK1 is regulated by phosphorylation (Lafont E et al. 2018; Dondelinger Y et al. 2019; reviewed in Delanghe T et al. 2020; Ju E et al. 2022). The components of I-kappa-B kinase complex, namely inhibitor of nuclear factor kappa B subunit α (IKKα or CHUK) and subunit β (IKKβ or IKBKB), can directly phosphorylate RIPK1 within the membrane-bound TNFR1 signaling complex (complex I) (Dondelinger Y et al. 2015, 2019). IKK phosphorylates S25 in the kinase domain of RIPK1 to block ATP binding, preventing RIPK1 kinase activation and cell death (Dondelinger Y et al. 2019). Expression of phospho-mimetic S25D RIPK1 mutant prevented TNF-induced cell death in RIPK1-null human Jurkat cells and mouse embryonic fibroblasts (MEF). Autophosphorylation of RIPK1 on S166 and activation of RIPK1 kinase were inhibited in mouse bone marrow-derived macrophages (BMDMs) and MEFs isolated from mice carrying S25D RIPK1 mutant (Dondelinger Y et al. 2019; Puylaert P et al. 2022). Inhibition of IKK activity by Yersinia infection or by SHARPIN gene mutations results in defective phosphorylation of RIPK1 at S25 by IKKα/β (Dondelinger Y et al. 2019). Restoring S25 phosphorylation with S25D RIPK1 prevented TNF-induced RIPK1 kinase-dependent cell death in Yersinia-infected BMDMs. Further, mimicking S25 phosphorylation impaired host immune response to Yersinia infection in vivo in bone marrow chimeric mice, suggesting that RIPK1 kinase-dependent cell death contributes to immune defense in response to pathogens. Similarly, S25D RIPK1 suppressed TNF-induced cell death in mouse dermal fibroblasts (MDFs) isolated from SHARPIN-deficient mice. These data suggest that IKKα/β-mediated phosphorylation of RIPK1 at S25 downregulates RIPK1 auto-phosphorylation downstream of TNFR1, thereby preventing TNFα-induced RIPK1 kinase-dependent cell death (Dondelinger Y et al. 2019).
This Reactome event describes IKK mediated phosphorylation of RIPK1 at S25 within the TNFR1 signaling complex.
TNFα:TNFR1:TRADD:K63polyUb-RIPK1:BIRC2/3:p-S-CHUK:p-S-IKBKB:IKBKG [plasma membrane] + ATP [cytosol] -> ADP [cytosol] + TNFα:TNFR1:TRADD:K63polyUb,p-S-RIP1:BIRC2/3:p-S-IKKa:p-S-IKKb:NEMO [plasma membrane]
Catalyst: TNFα:TNFR1:TRADD:K63polyUb-RIPK1:BIRC2/3:p-S-CHUK:p-S-IKBKB:IKBKG [plasma membrane], protein serine/threonine kinase activity (active unit: Activated IKK Complex) (EC 2.7.11.-)
Where:
  TNFα:TNFR1:TRADD:K63polyUb-RIPK1:BIRC2/3:p-S-CHUK:p-S-IKBKB:IKBKG = complex of TNF-alpha:TNFR1:TRADD:K63,M1polyUb-RIPK1:BIRC2,3,4:LUBAC:SPATA2:CYLD, Activated IKK Complex
  TNFα:TNFR1:TRADD:K63polyUb,p-S-RIP1:BIRC2/3:p-S-IKKa:p-S-IKKb:NEMO = complex of TNF-α trimer:TNFR1 trimer, K63,Met1polyUb-p-S25-RIPK1, 3 TRAF2, CYLD:SPATA2:LUBAC, Activated IKK Complex, BIRC2,3,4, 3 TRADD
  K63,Met1polyUb-p-S25-RIPK1: with O-phospho-L-serine at 25, ubiquitinylated lysine at 627, ubiquitinylated lysine at 377
Evidence (PubMed): 22017428, 35625752, 35522161, 30420664, 36171264, 30988283, 31959328, 26344099, 30467385

33. CLIP3 and CYLD bind TNF signaling complex
CAP-GLY domain containing linker protein 3 (CLIP3 or CLIPR-59) is thought to function as an adaptor protein recruiting CYLD into the TNFR1 signaling to facilitate CYLD-mediated deubiquitination of RIPK1 in TNFalpha signaling (Fujikura D et al. 2012). CLIP3-assisted CYLD-mediated K63-deubiquitination of RIPK1 may promote caspase-8 activation to induce apoptosis by TNFalpha. The effects of CLIP3 (CLIPR-59) knockdown on apoptosis induction by TNFalpha were more effective in human cervical cancer HeLa cells than in human alveolar basal epithelial A549 cells or human fibrosarcoma HT1080 cells. These findings suggest that the role of CLIP3 on TNF-alpha-induced and RIP1-mediated pro-apoptotic signaling is dependent on cell type and context (Fujikura D et al. 2012). Further, low expression levels of CLIP3 (CLIPR-59) were detected in human glioblastoma multiforme (GBM) cells, such as U87MG, and high grade glioma biopsy samples (Ding Z et al. 2015). In malignant gliomas, a negative relationship between overexpression of speedy protein A (SPDYA or SPY1) and CLIP3 downregulation was associated with a highly aggressive phenotype of glioma (Ding Z et al. 2015; Kang H et al. 2021). In GBM cells, CLIP3 interacted with SPDYA, resulting in decreased association of CLIP3 with CYLD (Ding Z et al. 2015). This in turn led to reduced CYLD-mediated deubiquitination of RIPK1 suppressing TNF-α-induced cell death of glioma cells (Ding Z et al. 2015).
TNF-α:TNFR1:TRADD:K63polyUb-RIPK1:BIRC2,3,4 [plasma membrane] + CYLD [cytosol] + CLIP3 [cytosol] -> CYLD:CLIP3:TNF:TNFR1:TRADD:K63pUb-RIP1:TRAF2:BIRC2/3 [plasma membrane]
Where:
  CYLD:CLIP3:TNF:TNFR1:TRADD:K63pUb-RIP1:TRAF2:BIRC2/3 = complex of TNF-α:TNFR1:TRADD:K63polyUb-RIPK1:BIRC2,3,4, CYLD, CLIP3
Evidence (PubMed): 22297296, 26017671, 34488821, 22435550
Follows, from another pathway: BIRC(cIAP1/2) ubiquitinates RIPK1 (in TNFR1-induced NF-kappa-B signaling pathway)

34. RACK1 binds IKKA:IKKB:NEMO
Guanine nucleotide-binding protein subunit beta-2-like 1 (GNB2L1) also known as receptor of activated protein kinase C 1 (RACK1) is reported to associate with the IKK complex in a TNF-triggered manner (Yao F et al. 2014). This interaction interfered with TRAF2-mediated recruitment and the subsequent phosphorylation of IKK triggered by TNF. By modulating the interaction between TRAF2 and the IKK complex, GNB2L1 (RACK1) regulated the level of NFkB activation in response to TNF (Yao F et al. 2014).
CHUK:IKBKB:IKBKG + RACK1 -> IKKA:IKKB:NEMO:RACK1
Takes place in: cytosol
Where:
  CHUK:IKBKB:IKBKG = complex of CHUK, IKBKG, IKBKB
  IKKA:IKKB:NEMO:RACK1 = complex of CHUK:IKBKB:IKBKG, RACK1
Evidence (PubMed): 24323043